Reaction pattern (SMIRKS) and its reactant and product patterns
[#6,#8,#16:6]-[#6:4](=[O:5])[#6:2]=[#6;!$(CO)!$(C=CN[H])!$(C(=C)N[H]):1]
[$(OC(=O)C=CC=CC(O)=O),$(OC1C=CC=CC1O)]
[#8]([H])-[#6:1]-[#6:2]-[#6:4](-[#6,#8,#16:6])=[O:5]

Rule 1-Oxo 2- or 3-ene derivative > 1-Oxo-3-hydroxy derivative: [#6,#8,#16:6]-[#6:4](=[O:5])[#6:2]=[#6;!$(CO)!$(C=CN[H])!$(C(=C)N[H]):1]>>[#8]([H])-[#6:1]-[#6:2]-[#6:4](-[#6,#8,#16:6])=[O:5]